RHEA:63172: (25S)-3-oxocholest-4-en-26-oyl-CoA = (25R)-3-oxocholest-4-en-26-oyl-CoA

Participants:
- (25S)-3-oxocholest-4-en-26-oyl-CoA [(25S)-3-oxocholest-4-en-26-oyl-CoA(4−)]: CHEBI:83819; formula C48H72N7O18P3S, charge -4; SMILES C[C@H](CCC[C@H](C)C(=O)SCCNC(=O)CCNC(=O)[C@H](O)C(C)(C)COP(=O)([O-])OP(=O)([O-])OC[C@H]1O[C@@H](n2cnc3c(N)ncnc32)[C@H](O)[C@@H]1OP(=O)([O-])[O-])[C@H]1CC[C@H]2[C@@H]3CCC4=CC(=O)CC[C@]4(C)[C@H]3CC[C@]12C
- (25R)-3-oxocholest-4-en-26-oyl-CoA [(25R)-3-oxocholest-4-en-26-oyl-CoA(4−)]: CHEBI:146202; formula C48H72N7O18P3S, charge -4; SMILES C[C@H](CCC[C@@H](C)[C@H]1CC[C@H]2[C@@H]3CCC4=CC(=O)CC[C@]4(C)[C@H]3CC[C@]12C)C(=O)SCCNC(=O)CCNC(=O)[C@H](O)C(C)(C)COP(=O)([O-])OP(=O)([O-])OC[C@H]1O[C@@H](n2cnc3c(N)ncnc32)[C@H](O)[C@@H]1OP(=O)([O-])[O-]
Reaction SMILES (left to right): [H][C@@]12CCC3=CC(=O)CC[C@]3(C)[C@@]1([H])CC[C@@]1(C)[C@@]2([H])CC[C@]1([H])[C@]([H])(C)CCC[C@H](C)C(=O)SCCNC(=O)CCNC(=O)[C@H](O)C(C)(C)COP(=O)([O-])OP(=O)([O-])OC[C@H]1O[C@@H](N2C=NC3=C2N=CN=C3N)[C@H](O)[C@@H]1OP(=O)([O-])[O-]>>[H][C@@]12CCC3=CC(=O)CC[C@]3(C)[C@@]1([H])CC[C@@]1(C)[C@@]2([H])CC[C@]1([H])[C@]([H])(C)CCC[C@@H](C)C(=O)SCCNC(=O)CCNC(=O)[C@H](O)C(C)(C)COP(=O)([O-])OP(=O)([O-])OC[C@H]1O[C@@H](N2C=NC3=C2N=CN=C3N)[C@H](O)[C@@H]1OP(=O)([O-])[O-]
Status: approved, chemically balanced.
Gene Ontology function: GO:0008111 alpha-methylacyl-CoA racemase activity
Cross-references: MetaCyc RXN-17645
Specific form of: a (2S)-2-methylacyl-CoA = a (2R)-2-methylacyl-CoA (RHEA:12657)

Enzymes curated in Swiss-Prot (1 proteins, 1 organisms):
- Mycobacterium tuberculosis (strain ATCC 25618 / H37Rv): mcr, Alpha-methylacyl-CoA racemase (O06543; experimental; PMID:26348625)

Literature: PMID:26348625
